IMP biosynthesis via de novo pathway in Methylococcus capsulatus (strain ATCC 33009 / NCIMB 11132 / Bath)

Class: Purine metabolism

Sub-pathway: 5-amino-1-(5-phospho-D-ribosyl)imidazole-4-carboxamide from 5-amino-1-(5-phospho-D-ribosyl)imidazole-4-carboxylate
Step 1 of 2: Phosphoribosylaminoimidazole-succinocarboxamide synthase, gene purC (MCA0021), UniProt Q60CQ5, EC 6.3.2.6
  5-amino-1-(5-phospho-D-ribosyl)imidazole-4-carboxylate + L-aspartate + ATP = (2S)-2-[5-amino-1-(5-phospho-beta-D-ribosyl)imidazole-4-carboxamido]succinate + ADP + phosphate + 2 H(+) [RHEA:22628]
  Evidence for the pathway: by sequence model

Sub-pathway: N(2)-formyl-N(1)-(5-phospho-D-ribosyl)glycinamide from N(1)-(5-phospho-D-ribosyl)glycinamide (formate route)
Step 1 of 1: Formate-dependent phosphoribosylglycinamide formyltransferase, gene purT (MCA2009), UniProt Q606K7, EC 6.3.1.21
  N(1)-(5-phospho-beta-D-ribosyl)glycinamide + formate + ATP => N(2)-formyl-N(1)-(5-phospho-beta-D-ribosyl)glycinamide + ADP + phosphate + H(+) [RHEA:24829]
  Evidence for the pathway: by sequence model

Sub-pathway: 5-amino-1-(5-phospho-D-ribosyl)imidazole from N(2)-formyl-N(1)-(5-phospho-D-ribosyl)glycinamide
Step 2 of 2: Phosphoribosylformylglycinamidine cyclo-ligase, gene purM (MCA0373), UniProt Q60BU2, EC 6.3.3.1
  2-formamido-N(1)-(5-O-phospho-beta-D-ribosyl)acetamidine + ATP = 5-amino-1-(5-phospho-beta-D-ribosyl)imidazole + ADP + phosphate + H(+) [RHEA:23032]
  Location: Cytoplasm
  Evidence for the pathway: by sequence model
